Integrative machine learning analysis of multiple gene expression profiles in cervical cancer
Integrative machine learning analysis of multiple gene expression profiles in cervical cancer. Mei Sze Tan, et al. PeerJ. 2018;6:e5285. PMC6064203, F4

. Pathway network of the downregulated genes.

Candidate Homo sapiens genes, from OCR of the figure and alias matching: CKS1B, LSM3, PRDX3, POLE, ESPL1, COPB2, RAD23B, SLC5A3, CCNA2, MCM4, BUB1B
